Polypeptide chain elongation in Bradyrhizobium diazoefficiens (strain JCM 10833 / BCRC 13528 / IAM 13628 / NBRC 14792 / USDA 110)

Class: Protein biosynthesis

Member: Elongation factor P, gene efp (bll4386), UniProt Q89M07
  Location: Cytoplasm
  Function: Involved in peptide bond synthesis. Stimulates efficient translation and peptide-bond synthesis on native or reconstituted 70S ribosomes in vitro. Probably functions indirectly by altering the affinity of the ribosome for aminoacyl-tRNA, thus increasing their reactivity as acceptors for peptidyl transferase.
  Evidence for the pathway: by sequence model
